Caption: Schematic diagram of the multiple mechanism models by which ITM regulates the TIME and immune responses. Metabolic regulation: SCFAs and inosine enhance CD8+ T-cell activity; hypoxanthine promotes CD8+ T-cell function and inhibits Tregs via the adenosine A2A receptor; tumor-colonizing bacteria degrade glycerophospholipids to suppress CD8+ T-cell exhaustion. ②Immune escape: Abundant polymorphic Sneathia in breast cancer secretes chemokines CCL20 and CXCL8, recruiting Tregs and inhibiting CD8+ T-cell infiltration. Its metabolite propionylcarnitine may serve as a potential biomarker for immunotherapy response; lactate activates the solute carrier MCT11, promoting lactate uptake by Tex and suppressing their effector functions [223]. ③Antigen mimicry and immune activation: ITMs activate DCs and macrophages by expressing tumor antigen-mimicking molecules or releasing OMVs and PGs, enhancing CD8+ T-cell anti-tumor function; synthetic biology-engineered bacteria expressing a human chemokine CXCL16 variant (hCXCL16K42A) release this molecule at tumor sites to attract and activate adaptive immune cells. ④Immune checkpoint regulation: Certain ITMs inhibit neutrophil activity and activate CD8+ T cells via the IL-10 signaling pathway; pro-inflammatory cytokines (TNF-α, IL-6) induce soluble PD-1, interfering with the PD-1/PD-L1 signaling axis [224]; Enterococcus improves ICI response in mouse models [225]; interferons upregulate PD-L1 expression by activating the STING pathway, promoting IFN-γ+ CD8+ TIL aggregation and enhancing PD-L1 blockade efficacy
Paper: Intratumoral microbiome: the double-edged sword in remodeling cancer immunotherapy. Di Yan, et al. Mol Cancer. 2026;25(NA). PMC12934096, F8
Pathway figure: Multiple mechanism models by which ITM regulates the TIME and immune responses
